EC 1.14.11.29: hypoxia-inducible factor-proline dioxygenase

Reaction catalysed:
- L-prolyl-[hypoxia-inducible factor alpha subunit] + 2-oxoglutarate + O2 = trans-4-hydroxy-L-prolyl-[hypoxia-inducible factor alpha subunit] + succinate + CO2
Other names: HIF hydroxylase
Comments:
- Contains iron, and requires ascorbate.
- Specifically hydroxylates a proline residue in HIF-alpha, the alpha subunit of the transcriptional regulator HIF (hypoxia-inducible factor), which targets HIF for proteasomal destruction.
- The requirement of oxygen for the hydroxylation reaction enables animals to respond to hypoxia.
Class: Oxidoreductases (EC 1.-.-.-) > Acting on paired donors, with incorporation or reduction of molecular oxygen. The oxygen incorporated need not be derived from O2 (EC 1.14.-.-) > With 2-oxoglutarate as one donor, and incorporation of one atom each of oxygen into both donors (EC 1.14.11.-)
Rhea reactions: L-prolyl-[hypoxia-inducible factor alpha subunit] + 2-oxoglutarate + O2 = trans-4-hydroxy-L-prolyl-[hypoxia-inducible factor alpha subunit] + succinate + CO2 (RHEA:48400)
Cofactors recorded on its proteins: Fe(2+) (12), L-ascorbate (12)

Swiss-Prot proteins (12 in 4 organisms):
- Caenorhabditis elegans: egl-9 (G5EBV0)
- Homo sapiens (Human): EGLN1 (Q9GZT9), EGLN2 (Q96KS0), EGLN3 (Q9H6Z9), P4HTM (Q9NXG6)
- Mus musculus (Mouse): Egln1 (Q91YE3), Egln2 (Q91YE2), Egln3 (Q91UZ4), P4htm (Q8BG58)
- Rattus norvegicus (Rat): Egln1 (P59722), Egln2 (Q6AYU4), Egln3 (Q62630)
